1,3-dihydroxy-4,4,5,5-tetramethyl-2-(4-carboxyphenyl)tetrahydroimidazole
organism not stated, Comparative Toxicogenomics Database, MeSH C079393

Effects on cell and tissue processes:
- [1,3-dihydroxy-4,4,5,5-tetramethyl-2-(4-carboxyphenyl)tetrahydroimidazole binds to Nitric Oxide] which results in increased reactive nitrogen species metabolic process (PMID 15832817)
